MNXR164577: reaction in the MetaNetX namespace

Reaction: pyridine N-oxide (MNXM1108425) [side 1] + 2 e(-) (MNXM861) [side 2] = pyridine (MNXM1292) [side 1] + H2O (WATER) [side 1]
Not balanced or not checked. Transport between compartments.

The same reaction in each source database:
- MetaCyc RXN-20075: pyridine-N-oxide [outside] + H+ [outside] + 2 E- [inside] => pyridine [outside] + H2O [outside]
